mcalpain and friends in cell motility
Signed pathway graph from BioCarta. Organism: Homo sapiens.

ACTA1 is released or formed from Paxillin/FAK/Talin/Actin/Integrin-alpha/Integrin-beta/ECM
GTP activates or gives rise to (+) HRAS; GDP
HRAS activates or gives rise to (+) HRAS; GDP; RAC1
RAC1 activates or gives rise to (+) MAP2K1
Ca2+ activates or gives rise to (+) Calpain1; Ca2+
Calpain1 activates or gives rise to (+) VIL2
EGF/EGF-R is a complex of EGFR, EGF
EGF/EGF-R activates or gives rise to (+) SHC/GRB2/SOS-1
SHC/GRB2/SOS-1 activates or gives rise to (+) GDP
Paxillin/FAK/Talin/MLC/Integrin-alpha/Integrin-beta/ECM activates or gives rise to (+) Paxillin/FAK/Talin/MLC(+)/Integrin-alpha/Integrin-beta/ECM
Paxillin/FAK/Talin/MLC(+)/Integrin-alpha/Integrin-beta/ECM promotes (+) cell migration (process)
MLC1 is released or formed from Paxillin/FAK/Talin/MLC(+)/Integrin-alpha/Integrin-beta/ECM
Paxillin (cleaved) 0-0 is released or formed from Paxillin/FAK/Talin/MLC(+)/Integrin-alpha/Integrin-beta/ECM, Paxillin/FAK/Talin/Actin/Integrin-alpha/Integrin-beta/ECM
Paxillin (cleaved) 0-0 promotes (+) degradation (process)
Talin (cleaved) 0-0 is released or formed from Paxillin/FAK/Talin/MLC(+)/Integrin-alpha/Integrin-beta/ECM, Paxillin/FAK/Talin/Actin/Integrin-alpha/Integrin-beta/ECM
Talin (cleaved) 0-0 promotes (+) degradation (process)
FAK (cleaved) 0-0 is released or formed from Paxillin/FAK/Talin/MLC(+)/Integrin-alpha/Integrin-beta/ECM, Paxillin/FAK/Talin/Actin/Integrin-alpha/Integrin-beta/ECM
FAK (cleaved) 0-0 promotes (+) degradation (process)
MAPK1 activates or gives rise to (+) Calpain2; MYLK; MAPK1; MAPK3
MAP2K1 activates or gives rise to (+) MAPK3; MAP2K2
MAP2K2 activates or gives rise to (+) MAPK3; MAP2K2; MAP2K1
MAPK3 activates or gives rise to (+) MAPK1; Calpain2; MYLK
MYLK activates or gives rise to (+) Paxillin/FAK/Talin/MLC(+)/Integrin-alpha/Integrin-beta/ECM
Integrin-alpha/Integrin-beta/ECM is a complex of PKA, Calpain2, VIL2, CAST, Calpain1, Paxillin/FAK/Talin/MLC(+)/Integrin-alpha/Integrin-beta/ECM, Paxillin/FAK/Talin/Actin/Integrin-alpha/Integrin-beta/ECM

Genes (14): ACTA1, CAST, EGF, EGFR, EZR, GRB2, HRAS, MAP2K1, MAP2K2, MAPK1, MAPK3, MLC1, MYLK, RAC1